Alanine and Aspartate Metabolism in Geobacter sulfurreducens PCA
Subsystem of Published model iJS747, a genome-scale metabolic model of Geobacter sulfurreducens PCA. It holds 6 reactions and 6 genes.
The model file names no subsystems; reactions are grouped by the subsystem or pathway that their identifiers have in BiGG, VMH, KEGG or MetaCyc, so a group may be only a fragment of its pathway.

1. alanine racemase, EC 5.1.1.1
   ala-L <-> ala-D  (cytoplasm)
   Genes: GSU0606

2. D-alanine-D-alanine ligase (reversible)
   2 ala-D + atp <-> adp + alaala + h + pi  (cytoplasm)
   Genes: GSU3066

3. L-alanine transaminase, EC 2.6.1.2
   akg + ala-L <-> glu-L + pyr  (cytoplasm)
   Genes: GSU0117

4. asparagine synthase (glutamine-hydrolysing), EC 6.3.5.4
   asp-L + atp + gln-L + h2o -> amp + asn-L + glu-L + h + ppi  (cytoplasm)
   Genes: GSU1953

5. L-aspartate oxidase, EC 1.4.3.16, 1.4.3.2
   asp-L + nad -> 2 h + iasp + nadh  (cytoplasm)
   Genes: GSU1827

6. L-aspartase, EC 4.3.1.1
   asp-L -> fum + nh4  (cytoplasm)
   Genes: GSU0479